A human gene variant entry

Variations
- mutations; OmimVar: 125505

Networks
- CGAS-STING signaling (nt06520)

Diseases
- Systemic lupus erythematosus (H00080)

The variant described above: DNASE1 mutation
KEGG variant 1773v1, Homo sapiens
Type: Loss of function
Gene: DNASE1  deoxyribonuclease 1

References
- Motwani M et al. DNA sensing by the cGAS-STING pathway in health and disease. Nat Rev Genet 20:657-674 (2019) doi:10.1038/s41576-019-0151-1
